IMP biosynthesis via salvage pathway in Methanococcus maripaludis (strain C6 / ATCC BAA-1332)

Class: Purine metabolism

Sub-pathway: IMP from hypoxanthine
Step 1 of 1: Hypoxanthine/guanine phosphoribosyltransferase, gene hpt (MmarC6_0805), UniProt A9A8E9, EC 2.4.2.8
  IMP + diphosphate = hypoxanthine + 5-phospho-alpha-D-ribose 1-diphosphate [RHEA:17973]
  GMP + diphosphate = guanine + 5-phospho-alpha-D-ribose 1-diphosphate [RHEA:25424]
  Location: Cytoplasm
  Function: Catalyzes a salvage reaction resulting in the formation of IMP that is energically less costly than de novo synthesis.
  Evidence for the pathway: by sequence model
